Biosynthesis of salazinic acid in Parmelia sp. 050094

Organism: Parmelia sp. 050094 (NCBI taxon 2828659)
Biosynthetic class: PKS
Locus: JAEUBB010000008.1, positions 261687-288337. Evidence linking the locus to the compound: Heterologous expression
Annotation: completeness unknown, quality questionable, entry retired (Missing gene annotations).

Compounds
- salazinic acid

References: doi:10.1128/mBio.01111-21